MNXR159867: O-antigen group O:1 3 19 polymerase yielding a long O antigen chain length (25 repeat units)

Reaction: Periplasmic O antigen group O:1 3 19 polysaccharide with a long chain length (25 repeat units) + 24 undecaprenyl diphosphate = 25 Periplasmic O antigen group O:1 3 19 repeat unit on undecaprenyl diphosphate carrier
Not balanced or not checked.

The same reaction in each source database:
- BiGG OA1_3_19PL (O-antigen group O:1 3 19 polymerase yielding a long O antigen chain length (25 repeat units)): 24 Undecaprenyl diphosphate + Periplasmic O antigen group O:1 3 19 polysaccharide with a long chain length (25 repeat units) = 25 Periplasmic O antigen group O:1 3 19 repeat unit on undecaprenyl diphosphate carrier
